# cirtuvivint
Type: synthetic organic

Targets:
- CDC like kinase 2 [CLK2] (inhibitor, inhibition; pIC50 9.0; human)
- CDC like kinase 3 [CLK3] (inhibitor, inhibition; pIC50 7.9; human)
- dual specificity tyrosine phosphorylation regulated kinase 1A [DYRK1A] (inhibitor, inhibition; pIC50 9.0; human)